P2rx3: innate immunity interactions
Curated in InnateDB. Organism: Mus musculus.

- Stat4 interacts with P2rx3 (transcriptional regulation; P2rx3 dna). chromatin immunoprecipitation array, CD4-positive helper T cell, PMID 19710469